taurine dioxygenase
KEGG ortholog K03119
Symbol: tauD
EC: 1.14.11.17

## Reactions catalysed
Taurine + 2-Oxoglutarate + Oxygen <=> Sulfite + Aminoacetaldehyde + Succinate + CO2 (R05320)

## Pathways
Taurine and hypotaurine metabolism (map00430)
Sulfur metabolism (map00920)

## Functional classification
Enzymes > 1. Oxidoreductases > 1.14  Acting on paired donors, with incorporation or reduction of molecular oxygen > 1.14.11  With 2-oxoglutarate as one donor, and incorporation of one atom of oxygen into each donor > 1.14.11.17  taurine dioxygenase

## Genes in model organisms
Escherichia coli K-12 MG1655: tauD
Pseudomonas aeruginosa PAO1: PA2310, tauD

## Cross-references
COG: COG2175
GO: 0000908

## References
Eichhorn E et al. Characterization of alpha-ketoglutarate-dependent taurine dioxygenase from Escherichia coli. J Biol Chem 272:23031-6 (1997) PMID:9287300
